FBXL17
Organism: Homo sapiens
Identifier: Q9UF56
Protein name: F-box/LRR-repeat protein 17

Regulation collected from pathway and interaction resources:
1. CREB1 (Cyclic AMP-responsive element-binding protein 1) activates FBXL17 [SPIKE; PMID 20864035]
2. AR (Androgen receptor) regulates transcription of FBXL17 [HTRIdb; PMID 20610535]
3. FOXP3 (Forkhead box protein P3) regulates transcription of FBXL17 [HTRIdb; PMID 20554955]
4. Binding partners, no direction known: SKP1 [HINT, IntAct; PMID 30190310, 32814905, 33961781]

Intercellular roles and location: intracellular